# Atidarsagene autotemcel (USAN/INN)
KEGG drug D12877
Also called: Lenmeldy (TN)

Properties:
* Type: Cellular therapy product

Efficacy:
* Methabolic disease therapeutic agent

Diseases:
* Metachromatic leukodystrophy

Targets:
* ARSA
* CD34

Pathways of the targets:
* Lysosome (hsa04142)
* Cell adhesion molecule (CAM) interaction (hsa04514)
* Hematopoietic cell lineage (hsa04640)

Classification:
* Anatomical Therapeutic Chemical (ATC) classification > A ALIMENTARY TRACT AND METABOLISM > A16 OTHER ALIMENTARY TRACT AND METABOLISM PRODUCTS > A16A OTHER ALIMENTARY TRACT AND METABOLISM PRODUCTS > A16AB Enzymes > A16AB21 Atidarsagene autotemcel
* Target-based classification of drugs > Cell surface molecules and ligands > Other cell surface molecules > CD molecules > CD34
* Target-based classification of drugs > Enzymes > Hydrolases (EC3) > Sulfatases > ARSA
* New drug approvals in the USA [br08319.html] > Cellular and gene therapy products
* New drug approvals in the USA, Europe and Japan [br08328.html] > Approval dates by FDA, EMA and PMDA

Comment:
* Treatment of Metachromatic Leukodystrophy
* ATC code: A16AB21
* Product: D12877<US>

Cross-references:
* PubChem: 497621290
